CF monocyte-derived macrophages have an attenuated response to extracellular vesicles secreted by airway epithelial cells
CF monocyte-derived macrophages have an attenuated response to extracellular vesicles secreted by airway epithelial cells. Katja Koeppen, et al. Am J Physiol Lung Cell Mol Physiol. 2021 Apr 1;320(4):L530-L544. PMC8238154, F8

Changes in mRNA expression in response to EV-PA are attenuated in CF MDM. Ingenuity Pathway Analysis of seven cytokines that were detected at the mRNA level and their upstream regulators, all of which were differentially expressed (P < 0.05 and absolute log2 FC > 1) in EV-PA exposed CF MDM compared with EV-PA exposed WT MDM. Genes that were reduced at the mRNA level in CF MDM compared with WT MDM are shaded in green, whereas those that were expressed at higher levels in CF MDM than WT MDM are shaded in red. Expression level fold changes between CF MDM and WT MDM are listed below each gene symbol. n = 3 donors each for WT and CF MDM exposed to EVs secreted by WT AEC from 4 donors or CF AEC from 3 donors. AEC, airway epithelial cell; CF, cystic fibrosis; EV, extracellular vesicles; EV-PA, EVs secreted by P. aeruginosa-exposed AEC; FC, fold change; MDM, monocyte-derived macrophages; WT, wild type.

Possible Homo sapiens genes, matched automatically to the figure's text: CEBPD, PDGFA, NOTCH2, SMAD1, FOXM1, SMAD2, PDGFB, WWC1, PCSK7, SS18, HDAC6, TP53, AHR, BTG2, PPRC1, CXCL1, NOTCH1, ATF3, ID3, RORA, IRF9, CTSK, EZH2, ATF4, CXCL8, NFKB2, FOXO1, NFKBIA, IRF3, CEBPG, TSC22D1, CX3CL1, NKRF, MDM2, CDKN2A, NRF1, FHL2, MMP1, BACE2, CITED2, NUPR1, CCL2, PPARG, MMP7, CDKN2C, MAFB, CCL22, DPP4, ETS1, KMT2D, ING1
